Relations between molecules in a Homo sapiens pathway from INOH.
These relations were computed from reaction records, so a cited paper may support only one of the underlying steps. Where INOH names a whole class, such as kinases, every member is listed, tested or not.

3-Mercapto-lactic acid is consumed under control of LDHA, LDHAL6B, LDHB [PMID 7054184]; LDHC.
3-mercaptopyruvic acid is consumed under control of LDHA, LDHAL6B, LDHB, LDHC.
3-Mercapto-lactic acid is used to produce 3-mercaptopyruvic acid.
3-mercaptopyruvic acid is used to produce 3-Mercapto-lactic acid.
Each of LDHA, LDHAL6B, LDHB controls production of 3-Mercapto-lactic acid [PMID 7054184]; 3-mercaptopyruvic acid.
LDHC controls production of 3-Mercapto-lactic acid, 3-mercaptopyruvic acid.

Genes (4): LDHA, LDHAL6B, LDHB, LDHC
Small molecules (2): 3-Mercapto-lactic acid; 3-mercaptopyruvic acid

Pathway: NAD+ + 3-Mercapto-lactic acid = NADH + 3-Mercapto-pyruvic acid ( Methionine and Cysteine metabolism )